Amiloride
Sus scrofa, Comparative Toxicogenomics Database, MeSH D000584

Amiloride results in increased activity of protein:
- CFTR (PMID 15246976)

Interactions in context:
- Amiloride inhibits the reaction [[Asbestos, Crocidolite results in increased activity of PLAU protein] which results in increased cleavage of PLG protein] (PMID 9853007)
- Amiloride inhibits the reaction [[Asbestos, Serpentine results in increased activity of PLAU protein] which results in increased cleavage of PLG protein] (PMID 9853007)
- Amiloride inhibits the reaction [Asbestos, Crocidolite results in increased cleavage of PLG protein] (PMID 9853007)
- Amiloride inhibits the reaction [Asbestos, Serpentine results in increased cleavage of PLG protein] (PMID 9853007)
- Amiloride promotes the reaction [Cyclosporine results in increased expression of SLC2A1 mRNA] (PMID 12081571)

Effects on cell and tissue processes:
- Amiloride results in decreased sodium ion transport, in Nose, Epithelial Cells (PMID 25946147)
- Amiloride results in decreased transepithelial transport, in Endometrium, Epithelial Cells, Cells, Cultured (PMID 18492821)
- [Amiloride results in decreased transepithelial transport] which results in decreased transport of Anions, in Endometrium, Epithelial Cells, Cells, Cultured (PMID 18492821)
